SYCE1: innate immunity interactions
Curated in InnateDB. Organism: Homo sapiens.

ALOX5 interacts with SYCE1 (physical association). two hybrid, PMID 25416956